RPS6KB1: pathway-derived functional interactions
Reactome functional interaction network. Organism: Homo sapiens.

RPS6KB1 acts on [activation, catalysis] EEF2K, EIF4B, RPS6.
RPS6KB1 acts on [activation, same reaction] MAPK3.
RPS6KB1 acts on [activation] BCAR1, CRK, EIF3A, EIF4A1, EIF4E, GRB2, HMGA1, INS, INSR, PDCD4, PSMC4, PTK2, PXN.
RPS6KB1 acts on [catalysis] EIF4G1.
RPS6KB1 acts on and is acted on by [activation, expression control] E2F1, MYC.
RPS6KB1 acts on and is acted on by [activation] IRS1, PIK3CA, PIK3R1.
RPS6KB1 is acted on by [activation, same complex, shared input] AKT1.
RPS6KB1 is acted on by [activation] AKT1S1, BCR/ABL FUSION, CD79A, CD79B, CDC42, IGF1, IGF1R, IL2, ITGA6, ITGB1, KIT, KITLG, PDK2, PDPK1, PPP1CA, PPP2CA, PPP2CB, PPP2R2A, PRKCA, PRKCB, RAC1, TGFBR1, TGFBR2, YWHAB.
RPS6KB1 is acted on by [expression control] EP300, MEF2A.
RPS6KB1 is functionally linked, without direction, to [activation, catalysis, inhibition, same complex, same reaction, shared input] MTOR.
RPS6KB1 is functionally linked, without direction, to [activation, catalysis, inhibition, same reaction] MLST8, RPTOR.
RPS6KB1 is functionally linked, without direction, to [activation, catalysis, inhibition] LAMTOR1, LAMTOR2, LAMTOR3, LAMTOR4, LAMTOR5, RHEB, RRAGA, RRAGB, RRAGC, RRAGD, SLC38A9.
RPS6KB1 is functionally linked, without direction, to [same complex, shared input] HSP90AA1, POLDIP3, PTGES3, TERT.
RPS6KB1 is functionally linked, without direction, to [same complex] DKC1.
RPS6KB1 is functionally linked, without direction, to [shared input] MITF.
RPS6KB1 is inhibited by (-) [inhibition] FKBP1A, RXRA, RXRB, RXRG.